One lipid class (a kind of alpha-L-fucosyl-(1->2)-beta-D-galactosyl-(1->3)-N-acetyl-beta-D-galactosaminyl-(1->4)-beta-D-galactosyl-(1->4)-beta-D-glucosyl-(11')-ceramide), from SwissLipids.
SMILES: O[C@H]1[C@H](O[C@@H](O[C@@H]2[C@H]([C@H](O[C@@H]3[C@H](O)[C@H]([C@H](O[C@@H]4[C@H](O[C@@H](OC[C@@H]([C@@H]([C@@H](CCCCCCCCCCCCCC)O)O)NC(=O)*)[C@@H]([C@H]4O)O)CO)O[C@@H]3CO)O)O[C@H](CO)[C@@H]2O)NC(C)=O)[C@@H]([C@H]1O)O[C@@H]5O[C@H]([C@H]([C@H]([C@@H]5O)O)O)C)CO

The entry described above is Ganglioside Fuc-GA1(t18:0).